Type: synthetic organic

Targets:
1. NK1 receptor [TACR1] (antagonist; pIC50 5.6; human; PMID 9042606)
2. NK1 receptor [TACR1] (antagonist; pKi 6.0-6.6; human; PMID 12206858)
3. NK2 receptor [TACR2] (antagonist; pKi 7.3-7.8; human; PMID 9190866, 12206858)
4. NK3 receptor [TACR3] (antagonist, selective; pIC50 7.9-8.0; human; PMID 7476898)
5. NK3 receptor [TACR3] (antagonist, selective; pKi 8.4-9.7; human; PMID 8702757, 9190866, 12206858, 9042606, 11226387, 11757797, 7616392, 7476898, 7830490)
6. NK3 receptor (antagonist, selective; pKi 10.0; guinea pig; PMID 7830490)

Ligand: osanetant